salecan
Mus musculus, Comparative Toxicogenomics Database, MeSH C577623

Interactions in context:
- salecan inhibits the reaction [Carbon Tetrachloride results in increased expression of GCLC mRNA] (PMID 21725986)
- salecan inhibits the reaction [Carbon Tetrachloride results in increased expression of HMOX1 mRNA] (PMID 21725986)
- salecan inhibits the reaction [Carbon Tetrachloride results in decreased expression of SOD1 mRNA] (PMID 21725986)
- salecan inhibits the reaction [Carbon Tetrachloride results in decreased expression of SOD2 mRNA] (PMID 21725986)

Effects on cell and tissue processes:
- salecan inhibits the reaction [Carbon Tetrachloride results in increased glutathione metabolic process], in Liver (PMID 21725986)
- salecan inhibits the reaction [[Carbon Tetrachloride results in increased glutathione metabolic process] which results in decreased abundance of Glutathione], in Liver (PMID 21725986)
- salecan inhibits the reaction [Carbon Tetrachloride results in increased lipid oxidation], in Liver (PMID 21725986)
- salecan inhibits the reaction [[Carbon Tetrachloride results in increased lipid oxidation] which results in increased abundance of Malondialdehyde], in Liver (PMID 21725986)
- salecan results in increased liver regeneration, in Liver (PMID 21725986)
- salecan results in increased positive regulation of hepatocyte proliferation, in Liver, Hepatocytes (PMID 21725986)
